Periplasmic trehalase (treA, PA2416); also called Alpha,alpha-trehalase, Alpha,alpha-trehalose glucohydrolase

Organism: Pseudomonas aeruginosa PAO1
Location: Periplasm
General function: Involved in catalytic activity
Specific function: Provides the cells with the ability to utilize trehalose at high osmolarity by splitting it into glucose molecules that can subsequently be taken up by the phosphotransferase-mediated uptake system

Metabolites:
alpha-D-Glucose; b-D-Glucose; D-Glucose; Trehalose; Water; α,α-trehalose

Gene Ontology:
Function: alpha,alpha-trehalase activity; catalytic activity; hydrolase activity; hydrolase activity, acting on glycosyl bonds; hydrolase activity, hydrolyzing O-glycosyl compounds; trehalase activity
Process: carbohydrate metabolic process; disaccharide metabolic process; metabolic process; oligosaccharide metabolic process; primary metabolic process; trehalose metabolic process